7-dehydroporiferasterol biosynthesis

Organisms with evidence: Chlamydomonas reinhardtii
Source: MetaCyc

Identifier: PWY-7155
Pathway class: Sterol Biosynthesis
Linked pathways: (3S)-2,3-epoxy-2,3-dihydrosqualene -> epoxysqualene biosynthesis
Expected taxonomic range: Chlorophyta

Reaction steps:
1. S-adenosyl-L-methionine + obtusifoliol => 4α,14α-dimethyl-porifersta-8,25(27)-dienol + S-adenosyl-L-homocysteine + H+ (EC 2.1.1.-; RXN-13896)
   no enzyme is linked to this step in the database
2. 4α,14α-dimethyl-porifersta-8,25(27)-dienol => porifersta-8,25(27)-dienol (RXN-13895)
   no enzyme is linked to this step in the database
3. porifersta-8,25(27)-dienol => porifersta-7,25(27)-dienol (EC 5.3.3.-; RXN-13894)
   no enzyme is linked to this step in the database
4. porifersta-7,25(27)-dienol + H+ + NADPH => poriferst-7-enol + NADP+ (EC 1.3.1.-; RXN-13893)
   no enzyme is linked to this step in the database
5. poriferst-7-enol + 2 ferrocytochrome b5 + oxygen + 2 H+ => porifersta-5,7-dienol + 2 ferricytochrome b5 + 2 H2O (EC 1.14.19.20; RXN-13892)
   enzyme: poriferst-7-enol C-5 desaturase [Chlamydomonas reinhardtii], encoded by ERG3 (A8JFB0)
6. porifersta-5,7-dienol + NADP+ => 7-dehydroporiferasterol + NADPH + H+ (EC 1.3.1.-; RXN-13891)
   no enzyme is linked to this step in the database

Genes (1): ERG3
